# lycopene cyclase
KEGG reaction R10508

Equation:
3,4-Dehydrolycopene <=> Torulene

Compounds:
Torulene (C08613, C40H54)
3,4-Dehydrolycopene (C15867, C40H54)

Substrate-product pairs:
Torulene / 3,4-Dehydrolycopene (RC01004)

Pathways:
Carotenoid biosynthesis (map00906)
Metabolic pathways (map01100)
Biosynthesis of secondary metabolites (map01110)

Modules:
Neurosporaxanthin biosynthesis, fungi, lycopene => neurosporaxanthin (M01042)

Enzymes:
lycopene beta-cyclase (EC 5.5.1.19)

Orthologs:
15-cis-phytoene synthase / lycopene beta-cyclase (AL2, K17841)
